A KEGG ortholog group

Diseases:
X-linked intellectual developmental disorder (H00480)

Functional classification:
KEGG Orthology (KO) > Brite Hierarchies > Protein families: genetic information processing > Ubiquitin system
Enzymes > 2. Transferases > 2.3  Acyltransferases > 2.3.2  Aminoacyltransferases > 2.3.2.27  RING-type E3 ubiquitin transferase
Ubiquitin system > Ubiquitin ligases (E3) > Single Ring-finger type E3 > TRIM/RBCC proteins

This ortholog is midline 2.
KEGG ortholog K10647
Symbol: TRIM1, MID2
EC: 2.3.2.27

Genes in model organisms:
Homo sapiens (human): MID2
Mus musculus (house mouse): Mid2
Rattus norvegicus (rat): Mid2
Danio rerio (zebrafish): mid2

References:
Short KM and Cox TC. Subclassification of the RBCC/TRIM superfamily reveals a novel motif necessary for microtubule binding. J Biol Chem 281:8970-80 (2006) doi:10.1074/jbc.M512755200
Uchil PD et al. TRIM E3 ligases interfere with early and late stages of the retroviral life cycle. PLoS Pathog 4:e16 (2008) doi:10.1371/journal.ppat.0040016
